peptide-methionine (R)-S-oxide reductase
EC 1.8.4.12
Class: Oxidoreductases > Acting on a sulfur group of donors > With a disulfide as acceptor
Systematic name: peptide-methionine:thioredoxin-disulfide S-oxidoreductase [methionine (R)-S-oxide-forming]
Also called: MsrB; methionine sulfoxide reductase (ambiguous); pMSR; methionine S-oxide reductase (ambiguous); selenoprotein R; methionine S-oxide reductase (R-form oxidizing); methionine sulfoxide reductase B; SelR; SelX; PilB; pRMsr

Reaction
peptide-L-methionine + thioredoxin disulfide + H2O = peptide-L-methionine (R)-S-oxide + thioredoxin

Reactions in KEGG
Peptide-L-methionine + Thioredoxin disulfide + H2O <=> Peptide-L-methionine (R)-S-oxide + Thioredoxin (R07607)

Substrates
peptide-L-methionine; thioredoxin disulfide; H2O

Products
peptide-L-methionine (R)-S-oxide; thioredoxin

Comment
The reaction occurs in the reverse direction to that shown above. The enzyme exhibits high specificity for reduction of the R-form of methionine S-oxide, with higher activity being observed with L-methionine S-oxide than with D-methionine S-oxide [9]. While both free and protein-bound methionine (R)-S-oxide act as substrates, the activity with the peptide-bound form is far greater [10]. The enzyme plays a role in preventing oxidative-stress damage caused by reactive oxygen species by reducing the oxidized form of methionine back to methionine and thereby reactivating peptides that had been damaged. In some species, e.g. Neisseria meningitidis, both this enzyme and EC 1.8.4.11, peptide-methionine (S)-S-oxide reductase, are found within the same protein whereas in other species, they are separate proteins [3,5]. The reaction proceeds via a sulfenic-acid intermediate [5,10]. For MsrB2 and MsrB3, thioredoxin is a poor reducing agent but thionein works well [11]. The enzyme from some species contains selenocysteine and Zn2+.

Orthologs
peptide-methionine (R)-S-oxide reductase (msrB, K07305): human MSRB2, MSRB3, MSRB1; budding yeast MXR2; Arabidopsis MSRB1, MSRB3, MSRB4, MSRB5, MSRB6, MSRB7, MSRB8, MSRB9, MSRB2; E. coli msrB
peptide methionine sulfoxide reductase msrA/msrB (msrAB, K12267)

History
EC 1.8.4.12 created 2006

References
Moskovitz J et al. Purification and characterization of methionine sulfoxide reductases from mouse and Staphylococcus aureus and their substrate stereospecificity. Biochem Biophys Res Commun 290:62-5 (2002) PMID:11779133
Taylor AB et al. Structure of Mycobacterium tuberculosis methionine sulfoxide reductase A in complex with protein-bound methionine. J Bacteriol 185:4119-26 (2003) PMID:12837786
Singh VK and Moskovitz J. Multiple methionine sulfoxide reductase genes in Staphylococcus aureus: expression of activity and roles in tolerance of oxidative stress. Microbiology 149:2739-47 (2003) PMID:14523107
Boschi-Muller S et al. The enzymology and biochemistry of methionine sulfoxide reductases. Biochim Biophys Acta 1703:231-8 (2005) PMID:15680231
Ezraty B et al. Methionine sulfoxide reductases in prokaryotes. Biochim Biophys Acta 1703:221-9 (2005) PMID:15680230
Weissbach H et al. Methionine sulfoxide reductases: history and cellular role in protecting against oxidative damage. Biochim Biophys Acta 1703:203-12 (2005) PMID:15680228
Kauffmann B et al. The three-dimensional structures of peptide methionine sulfoxide reductases: current knowledge and open questions. Biochim Biophys Acta 1703:249-60 (2005) PMID:15680233
Vougier S et al. Subcellular localization of methionine sulphoxide reductase A (MsrA): evidence for mitochondrial and cytosolic isoforms in rat liver cells. Biochem J 373:531-7 (2003) PMID:12693988
Olry A et al. Characterization of the methionine sulfoxide reductase activities of PILB, a probable virulence factor from Neisseria meningitidis. J Biol Chem 277:12016-22 (2002) PMID:11812798
Sagher D et al. Thionein can serve as a reducing agent for the methionine sulfoxide reductases. Proc Natl Acad Sci U S A 103:8656-61 (2006) PMID:16735467
